tipifarnib
Type: chemical
Organism: Homo sapiens
Identifier: CHEBI:141969

Targets:
tipifarnib (chemical) down-regulates the activity of FNTA by chemical inhibition. PMID 11196150